1-deoxy-D-xylulose 5-phosphate reductoisomerase (gene DXR, UniProt Q5GTA4, HMDBP12262); also called DXP reductoisomerase, 1-deoxyxylulose-5-phosphate reductoisomerase, 2-C-methyl-D-erythritol 4-phosphate synthase

Organism: Wolbachia endosymbiont strain TRS of Brugia malayi
EC: 1.1.1.267
Specific function: Catalyzes the NADP-dependent rearrangement and reduction of 1-deoxy-D-xylulose-5-phosphate (DXP) to 2-C-methyl-D-erythritol 4-phosphate (MEP).
Domains: DXP_redisom_C (PF08436), DXP_reductoisom (PF02670), DXPR_C (PF13288)

Pathways
Biosynthesis of secondary metabolites (map01110); isopentenyl diphosphate biosynthesis via DXP pathway; Terpenoid backbone biosynthesis (map00900)

Associated metabolites
2-C-Methyl-D-erythritol

Gene Ontology
Biological process: terpenoid biosynthetic process; isopentenyl diphosphate biosynthetic process, methylerythritol 4-phosphate pathway
Molecular function: metal ion binding; NADPH binding; 1-deoxy-D-xylulose-5-phosphate reductoisomerase activity

References
PMID 15780005